# small nucleolar RNA SNORA72
KEGG ortholog K26362
Symbol: SNORA72, U72

Functional classification
  KEGG Orthology (KO) > Brite Hierarchies > Protein families: genetic information processing > Ribosome biogenesis
  KEGG Orthology (KO) > Brite Hierarchies > RNA family > Non-coding RNAs
  Ribosome biogenesis > Related small nucleolar RNAs > Box H/ACA snoRNAs > SnoRNAs act as guides for pseudouridynation
  Non-coding RNAs > Small non-coding RNA > Small nucleolar RNA

Genes in model organisms
  Homo sapiens (human): 124900423, 124900425, 124900519, 124900520, 124900554, 124900555, SNORA72
  Mus musculus (house mouse): Gm23758, Gm24523, Gm24061, Gm23960
  Rattus norvegicus (rat): 120093944, 120095384, Snora72, 120098350, 120098674, 120098675, Snora72l1, 120102623

References
  Ganot P et al. Site-specific pseudouridine formation in preribosomal RNA is guided by small nucleolar RNAs. Cell 89:799-809 (1997) PMID:9182768
